2-methyl-4-(N-propyl-N-cycloproanemethylamino)-5-chloro-6-(2,4,6-trichloranilino)pyrimidine
Cavia porcellus, Comparative Toxicogenomics Database, MeSH C471210

Interactions in context:
- 2-methyl-4-(N-propyl-N-cycloproanemethylamino)-5-chloro-6-(2,4,6-trichloranilino)pyrimidine binds to and results in decreased activity of CRHR1 protein (PMID 15593376)
